TBX21: innate immunity interactions
Curated in InnateDB. Organism: Homo sapiens.

- STAT5A interacts with TBX21 (physical association; TBX21 dna). chromatin immunoprecipitation assay, T cell, PMID 21516110
- STAT5B interacts with TBX21 (physical association; TBX21 dna). chromatin immunoprecipitation assay, T cell, PMID 21516110
- TBX21 interacts with BATF (physical association; BATF dna). chromatin immunoprecipitation assay, T-helper 1 cell, peripheral blood, PMID 23232398
- TBX21 interacts with BCL6 (physical association; BCL6 dna). chromatin immunoprecipitation assay, T-helper 1 cell, peripheral blood, PMID 23232398
- TBX21 interacts with CCR1 (physical association; CCR1 dna). chromatin immunoprecipitation assay, T-helper 1 cell, peripheral blood, PMID 23232398
- TBX21 interacts with CCR2 (physical association; CCR2 dna). chromatin immunoprecipitation assay, T-helper 1 cell, peripheral blood, PMID 23232398
- TBX21 interacts with CCR3 (physical association; CCR3 dna). chromatin immunoprecipitation assay, T-helper 1 cell, peripheral blood, PMID 23232398
- TBX21 interacts with CCR5 (physical association; CCR5 dna). chromatin immunoprecipitation assay, T-helper 1 cell, peripheral blood, PMID 23232398
- TBX21 interacts with CCR9 (physical association; CCR9 dna). chromatin immunoprecipitation assay, T-helper 1 cell, peripheral blood, PMID 23232398
- TBX21 interacts with CCRL2 (physical association; CCRL2 dna). chromatin immunoprecipitation assay, T-helper 1 cell, peripheral blood, PMID 23232398
- TBX21 interacts with CXCR3 (physical association; CXCR3 dna). chromatin immunoprecipitation assay, T-helper 1 cell, peripheral blood, PMID 23232398
- TBX21 interacts with CXCR6 (physical association; CXCR6 dna). chromatin immunoprecipitation assay, T-helper 1 cell, peripheral blood, PMID 23232398
- TBX21 interacts with ETS1 (physical association; ETS1 dna). chromatin immunoprecipitation assay, T-helper 1 cell, peripheral blood, PMID 23232398
- TBX21 interacts with FUT7 (physical association; FUT7 dna). chromatin immunoprecipitation assay, T cell, T-lymphocyte cell line, PMID 17075044
- TBX21 interacts with GFI1 (physical association; GFI1 dna). chromatin immunoprecipitation assay, T-helper 1 cell, peripheral blood, PMID 23232398
- TBX21 interacts with IFNG (physical association; IFNG dna). chromatin immunoprecipitation assay, T-helper 1 cell, peripheral blood, PMID 23232398
- TBX21 interacts with IKZF1 (physical association; IKZF1 dna). chromatin immunoprecipitation assay, T-helper 1 cell, peripheral blood, PMID 23232398
- TBX21 interacts with IL13 (physical association; IL13 dna). chromatin immunoprecipitation assay, T-helper 1 cell, peripheral blood, PMID 23232398
- TBX21 interacts with IL18R1 (physical association; IL18R1 dna). chromatin immunoprecipitation assay, T-helper 1 cell, peripheral blood, PMID 23232398
- TBX21 interacts with IL18RAP (physical association; IL18RAP dna). chromatin immunoprecipitation assay, T-helper 1 cell, peripheral blood, PMID 23232398
- TBX21 interacts with IL1R1 (physical association; IL1R1 dna). chromatin immunoprecipitation assay, T-helper 1 cell, peripheral blood, PMID 23232398
- TBX21 interacts with IL1RL1 (physical association; IL1RL1 dna). chromatin immunoprecipitation assay, T-helper 1 cell, peripheral blood, PMID 23232398
- TBX21 interacts with IL1RL2 (physical association; IL1RL2 dna). chromatin immunoprecipitation assay, T-helper 1 cell, peripheral blood, PMID 23232398
- TBX21 interacts with IL2RA (physical association; IL2RA dna). chromatin immunoprecipitation assay, T-helper 1 cell, peripheral blood, PMID 23232398
- TBX21 interacts with IL4R (physical association). chromatin immunoprecipitation assay, T-helper 1 cell, peripheral blood, PMID 23232398
- TBX21 interacts with IRF1 (physical association; IRF1 dna). chromatin immunoprecipitation assay, T-helper 1 cell, peripheral blood, PMID 23232398
- TBX21 interacts with MAF (physical association; MAF dna). chromatin immunoprecipitation assay, T-helper 1 cell, peripheral blood, PMID 23232398
- TBX21 interacts with NFATC2 (physical association; NFATC2 dna). chromatin immunoprecipitation assay, T-helper 1 cell, peripheral blood, PMID 23232398
- TBX21 interacts with PRDM1 (physical association; PRDM1 dna). chromatin immunoprecipitation assay, T-helper 1 cell, peripheral blood, PMID 23232398
- TBX21 interacts with RBPJ (physical association; RBPJ dna). chromatin immunoprecipitation assay, T-helper 1 cell, peripheral blood, PMID 23232398
- TBX21 interacts with RUNX1 (physical association; RUNX1 dna). chromatin immunoprecipitation assay, T-helper 1 cell, peripheral blood, PMID 23232398
- TBX21 interacts with RUNX3 (physical association; RUNX3 dna). chromatin immunoprecipitation assay, T-helper 1 cell, peripheral blood, PMID 23232398
- TBX21 interacts with STAT1 (physical association; STAT1 dna). chromatin immunoprecipitation assay, T-helper 1 cell, peripheral blood, PMID 23232398
- TBX21 interacts with STAT1 (physical association; TBX21 dna). chromatin immunoprecipitation assay, T cell, PMID 21516110
- TBX21 interacts with STAT4 (physical association; STAT4 dna). chromatin immunoprecipitation assay, T-helper 1 cell, peripheral blood, PMID 23232398
- TBX21 interacts with STAT4 (physical association; TBX21 dna). chromatin immunoprecipitation assay, T cell, PMID 21516110
- TBX21 interacts with STAT5A (physical association; STAT5A dna). chromatin immunoprecipitation assay, T-helper 1 cell, peripheral blood, PMID 23232398
- TBX21 interacts with XCR1 (physical association; XCR1 dna). chromatin immunoprecipitation assay, T-helper 1 cell, peripheral blood, PMID 23232398
- USP10 interacts with TBX21 (physical association). affinity chromatography technology, PMID 24845384; anti bait coimmunoprecipitation, T cell, PMID 24845384